Current understanding of the cGAS-STING signaling pathway: Structure, regulatory mechanisms, and related diseases
Current understanding of the cGAS-STING signaling pathway: Structure, regulatory mechanisms, and related diseases. Jing Pan, et al. Zool Res. 2023 Jan 18;44(1):183-218. PMC9841179, F5

Autophagic processes involving cGAS-STING, adapted from Gui et al. () with some modifications

Possible Homo sapiens genes, matched automatically to the figure's text: CGAS, ATG7, OTP, TBK1, IRF3
Possible Mus musculus genes, matched automatically to the figure's text: Cgas, Atg7, Otp, Tbk1, Irf3
